lipopolysaccharide, E coli O55-B5
Sus scrofa, Comparative Toxicogenomics Database, MeSH C482199

Lipopolysaccharide, E coli O55-B5 results in increased expression of mRNA:
- IL6, TNF (PMID 19474210)

Lipopolysaccharide, E coli O55-B5 results in increased expression of protein:
- IL6, TNF (PMID 19474210)

Lipopolysaccharide, E coli O55-B5 results in decreased expression of protein:
- IGF1 (PMID 19474210)

Interactions in context:
- Rosiglitazone promotes the reaction [lipopolysaccharide, E coli O55-B5 results in decreased expression of IGF1 protein] (PMID 19474210)
- bisphenol A diglycidyl ether inhibits the reaction [Rosiglitazone promotes the reaction [lipopolysaccharide, E coli O55-B5 results in increased expression of IL6 mRNA]] (PMID 19474210)
- bisphenol A diglycidyl ether inhibits the reaction [Rosiglitazone promotes the reaction [lipopolysaccharide, E coli O55-B5 results in increased expression of IL6 protein]] (PMID 19474210)
- Rosiglitazone promotes the reaction [lipopolysaccharide, E coli O55-B5 results in increased expression of IL6 mRNA] (PMID 19474210)
- Rosiglitazone promotes the reaction [lipopolysaccharide, E coli O55-B5 results in increased expression of IL6 protein] (PMID 19474210)
- bisphenol A diglycidyl ether inhibits the reaction [Rosiglitazone promotes the reaction [lipopolysaccharide, E coli O55-B5 results in increased expression of TNF mRNA]] (PMID 19474210)
- bisphenol A diglycidyl ether inhibits the reaction [Rosiglitazone promotes the reaction [lipopolysaccharide, E coli O55-B5 results in increased expression of TNF protein]] (PMID 19474210)
- Rosiglitazone promotes the reaction [lipopolysaccharide, E coli O55-B5 results in increased expression of TNF mRNA] (PMID 19474210)
- Rosiglitazone promotes the reaction [lipopolysaccharide, E coli O55-B5 results in increased expression of TNF protein] (PMID 19474210)
